EC 3.4.24.75: lysostaphin (BRENDA) (part 1 of 2)
Reaction: Hydrolysis of the -Gly-/-Gly- bond in the pentaglycine inter-peptide link joining staphylococcal cell wall peptidoglycans
Class: Hydrolases > Acting on peptide bonds (peptidases) > Metalloendopeptidases
Synonyms: More, ALE-1, Glycyl-glycine endopeptidase, Lysostaphin endopeptidase, Glycylglycine endopeptidase, lysostaphin, r-lysostaphin, Staphylococcus aureus-specific cell wall endopeptidase lysostaphin, Lspn, Lst, LYS, Lss, r-Lys, BSYX-L210, SH3b, LytU, peptidoglycan endopeptidase, sa0205

Thumm, G.; Götz, F. Studies on prolysostaphin processing and characterization of lysostaphin immunity factor (Lif) of Staphylococcus simulans biovar staphylolyticus (1997), Mol. Microbiol., 23, 1251-1265.
Organisms: Staphylococcus simulans
Protein: biovar staphylolyticus, ATCC 1362
Substrates and products: Peptidoglycan + H2O -> Fragments of peptidoglycan (hydrolyis of pentaglycine interpeptide bridges of Staphylococcal peptidoglycan)
Inhibitors (-): not inhibitory is trans-epoxysuccinyl-L-leucylamido-(4-guanidino)butane, i.e. E-64
Specific activity: 169 U/mg (prolysostaphin), 760 U/mg (mature lysostaphin), 1 unit is defined as the amount of enzyme that causes 50% reduction of turbidity in 10 min at 37 C of an inactivated Staphylococcus carnosus TM300 cell suspension
Localisation: extracellular
Subunits: monomer (1 * 64000-68000, prolysostaphin, the overestimated value is due to a high glutamate content)
Molecular weight: 49120 Da (prolysostaphin, calculation from nucleotide sequence. Prolysostaphin is processed to the mature enzyme by an extracellular cysteine protease); 64000-68000 Da (the overestimated value is due to a high glutamate content. Prolysostaphin is processed to the mature enzyme by an extracellular cysteine protease); 64000-68000 Da (SDS-PAGE of prolysostaphin)
Cloning: expression in Escherichia coli with pUC19 as vector

Baba, T.; Schneewind, O. Target cell specificity of a bacteriocin molecule: a C-terminal signal directs lyostaphin to the cell wall of Staphylococcus aureus (1996), EMBO J., 15, 4789-4797.
Organisms: Staphylococcus simulans
Substrates and products: Peptidoglycan + H2O -> Fragments of peptidoglycan (92 amino acids of the C-terminus of lysostaphin are necessary and sufficiant for targeting the substrate)
Localisation: extracellular
Cloning: expression in Staphylococcus simulans, Staphylococcus aureus

Recsei, P.A.; Gruss, A.D.; Novick, R.P. Cloning, sequence, and expression of the lysostaphin gene from Staphylococcus simulans (1987), Proc. Natl. Acad. Sci. USA, 84, 1127-1131.
Organisms: Staphylococcus simulans, Staphylococcus simulans NRRL B-2628
Protein: NRRL B-2628 [Staphylococcus simulans, Staphylococcus simulans NRRL B-2628]
Substrates and products: Peptidoglycan + H2O -> Fragments of peptidoglycan [Staphylococcus simulans, Staphylococcus simulans NRRL B-2628]
Localisation: extracellular [Staphylococcus simulans]
Subunits: monomer (1 * 64000-68000, prolysostaphin, the overestimated value is due to a high glutamate content) [Staphylococcus simulans]
Molecular weight: 26920 Da (mature lysostaphin, calculation from nucleotide sequence) [Staphylococcus simulans]; 42210 Da (preprolysostaphin, calculation from nucleotide sequence) [Staphylococcus simulans]; 64000-68000 Da (SDS-PAGE of prolysostaphin) [Staphylococcus simulans]

Woo Park, P.; Senior, R.M.; Griffin, G.L.; Broekelmann, T.J.; Mudd, M.S.; Mecham, R.P. Binding and degradation of elastin by the staphylolytic enzyme lysostaphin (1995), Int. J. Cell Biol., 27, 139-146.
Organisms: Staphylococcus simulans
Substrates and products: Elastin + H2O -> Fragments of elastin; Peptidoglycan + H2O -> Fragments of peptidoglycan
Inhibitors (-): 1,10-phenanthroline; EDTA; Zn2+
Localisation: extracellular
pH optimum: 7.5-9
pH range: 6-10
Purification: from commercial preparation

Kline, S.A.; de la Harpe, J.; Blackburn, P. A colorimetric microtiter plate assay for lysostaphin using a hexaglycine substrate (1994), Anal. Biochem., 217, 329-331.
Organisms: Staphylococcus simulans
Substrates and products: N-Acetylhexaglycine + H2O -> ?; Peptidoglycan + H2O -> Fragments of peptidoglycan
Specific activity: assay method with N-acetylhexaglycine as substrate
Localisation: extracellular

Sugai, M.; Akiyama, T.; Miyake, Y.; Ishida, E.; Suginaka, H. Rapid purification method of lysostaphin for analysis of cell-wall proteins (1990), J. Microbiol. Methods, 12, 133-138.
Organisms: Staphylococcus simulans, Staphylococcus simulans NRRL B-2628
Protein: NRRL B-2628 [Staphylococcus simulans, Staphylococcus simulans NRRL B-2628]
Substrates and products: Peptidoglycan + H2O -> Fragments of peptidoglycan [Staphylococcus simulans, Staphylococcus simulans NRRL B-2628]
Localisation: extracellular [Staphylococcus simulans]

Cisani, G.; Varaldo, P.E.; Grazi, G.; Soro, O. High-level potentiation of lysostaphin anti-staphylococcal activity by lysozyme (1982), Antimicrob. Agents Chemother., 21, 531-535.
Organisms: Staphylococcus simulans
Natural substrates and products: peptidoglycan + H2O -> ? (the hydrolytic effect on staphylococcal peptidoglycan can be potentiated by simultaneous action of lysostaphin and lysozyme)
Substrates and products: Peptidoglycan + H2O -> Fragments of peptidoglycan
Localisation: extracellular

Robinson, J.M.; Hardman, J.K.; Sloan, G.L. Relationship between lysostaphin endopeptidase production and cell wall composition in Staphylococcus staphylolyticus (1979), J. Bacteriol., 137, 1158-1164.
Organisms: Staphylococcus simulans
Natural substrates and products: peptidoglycan + H2O -> ? (The enzymes attack cell walls of staphylococcus species that do not poduce lysostaphin, species which produce lysostaphin are not attacked. Mutants of Staphylococcus simulans lacking lysostaphin are also attacked)
Substrates and products: Peptidoglycan + H2O -> Fragments of peptidoglycan (hydrolyis of pentaglycine interpeptide bridges of Staphylococcal peptidoglycan)
Localisation: extracellular

Iversen, O.J.; Grov, A. Studies on lysostaphin. Separation and characterizateion of three enzymes (1973), Eur. J. Biochem., 38, 293-300.
Organisms: Staphylococcus simulans, Staphylococcus simulans NRRL B-2628
Protein: NRRL B-2628 [Staphylococcus simulans, Staphylococcus simulans NRRL B-2628]
Substrates and products: Peptidoglycan + H2O -> Fragments of peptidoglycan [Staphylococcus simulans, Staphylococcus simulans NRRL B-2628]
Localisation: extracellular [Staphylococcus simulans]
pH stability: 4 (half-life at 5°C 2 months) [Staphylococcus simulans]
Thermal stability: 5 °C (half-life at pH 4 is 2 months) [Staphylococcus simulans]
Storage: 5°C, 1 mM acetate buffer pH 4, half-life 2 months [Staphylococcus simulans]

Schindler, C.A.; Schuchardt, V.T. Lysostaphin: a new bacteriolytic agent for the Staphylococcus (1964), Proc. Natl. Acad. Sci. USA, 51, 414-421.
Organisms: Staphylococcus sp., Staphylococcus sp. K-6-WI

Schindler, C.A.; Schuchardt, V.T. Purification and properties of lysostaphin - a lytic agent for Staphylococcus aureus (1965), Biochim. Biophys. Acta, 97, 242-250.
Organisms: Staphylococcus sp., Staphylococcus sp. K-6-WI
Thermal stability: 50 °C (15 min, slight decrease of activity) [Staphylococcus sp.]; 60 °C (15 min, marked decrease of activity) [Staphylococcus sp.]; 75 °C (15 min, complete inactivation) [Staphylococcus sp.]
Stability: trypsin inactivates [Staphylococcus sp.]
Organic solvents: n-Butanol (stable to n-butanol-acetic acid-water, 3:1:1 v/v) [Staphylococcus sp.]; Pyridine (stable to pyridine-water, 65:35 v/v) [Staphylococcus sp.]; tert-Butanol (stable to tert-butanol-acetic acid-water, 74:15:25 v/v) [Staphylococcus sp.]

Sugai, M.; Fujiwara, T.; Akiyama, T.; Ohara, M.; Komatsuzawa, H.; Inoue, S.; Suginaka, H. Purification and molecular characterization of glycylglycine endopeptidase produced by Staphylococcus capitis EPK1 (1997), J. Bacteriol., 179, 1193-1202.
Organisms: Staphylococcus capitis, Staphylococcus capitis EPK1
Protein: EPK1 [Staphylococcus capitis, Staphylococcus capitis EPK1]
Substrates and products: no hydrolysis of beta-casein [Staphylococcus capitis, Staphylococcus capitis EPK1]; Peptidoglycan + H2O -> Fragments of peptidoglycan (hydrolyis of pentaglycine interpeptide bridges of Staphylococcal peptidoglycan) [Staphylococcus capitis, Staphylococcus capitis EPK1]
Metals and ions: Na+ (stimulation) [Staphylococcus capitis]; NH4+ (stimulation) [Staphylococcus capitis]; Zn2+ (metalloprotease, 1 mol of Zn2+ per mol of enzyme, atomic absorption spectroscopy) [Staphylococcus capitis]
Inhibitors (-): 1,10-phenanthroline [Staphylococcus capitis]; Cu2+ [Staphylococcus capitis]; diethyldicarbonate [Staphylococcus capitis]; iodoacetate [Staphylococcus capitis]
Localisation: extracellular [Staphylococcus capitis]
Molecular weight: 35600 Da (mature enzyme, calculation from nucleotide sequence) [Staphylococcus capitis]; 39310 Da (proenzyme, calculation from nucleotide sequence) [Staphylococcus capitis]; 48000 Da (SDS-PAGE in presence and absence of reducing agents) [Staphylococcus capitis]
pH optimum: 7-9 [Staphylococcus capitis]

Trayer, H.R.; Buckley, C.E. Molecular properties of lysostaphin, a bacteriolytic agent specific for Staphylococcus aureus (1970), J. Biol. Chem., 245, 4842-4846.
Organisms: Staphylococcus simulans bv. staphylolyticus
Molecular weight: 24500-27800 Da (sedimentation equilibrium, sedimentation and diffusion, gel filtration, polyacylamide electrophoresis)

Fedorov, T.V.; Surovtsev, V.I.; Pletnev, V.Z.; Borozdina, M.A.; Gusev, V.V. Purification and some properties of lysostaphin, a glycylglycine endopeptidase from the culture liquid of Staphylococcus simulans biovar staphylolyticus (2003), Biochemistry (Moscow), 68, 50-53.
Organisms: Staphylococcus simulans
Protein: biovar staphylolyticus No. 1030
Names used: lysostaphin

Ramadurai, L.; Lockwood, K.J.; Nadakavukaren, M.J.; Jayaswal, R.K. Characterization of a chromosomally encoded glycylglycine endopeptidase of Staphylococcus aureus (1999), Microbiology, 145, 801-808.
Organisms: Staphylococcus aureus
Natural substrates and products: LytM is expressed during early exponential phase and is overexpressed in an autolysis-defective mutant compared with the parent strain. LytM plays a role in cell growth
Substrates and products: Peptidoglycan + H2O -> Fragments of peptidoglycan
Metals and ions: Zinc (0.9 mol zinc per mol LytM)
Inhibitors (-): ampicillin; Ba2+; Cu2+; diammonium sulfate; diethyldicarbonate; DTT; EDTA; Fe2+; HgCl2; KCl (100 mM); Mg2+; Mn2+; NaCl (100 mM); PMSF; Zn2+
pH optimum: 5-8
Thermal stability: 100 °C (15 min, stable. Activity is destroyed after 30 min)
Cloning: overexpression in Escherichia coli

Szweda, P.; Pladzyk, R.; Kotlowski, R.; Kur, J. Cloning, expression, and purification of the Staphylococcus simulans lysostaphin using the intein-chitin-binding domain (CBD) system (2001), Protein Expr. Purif., 22, 467-471.
Organisms: Staphylococcus simulans
Protein: lss (P10547)
Cloning: amplified from pRG5 recombinant plasmid and cloned into Escherichia coli expression pTYB12 vector which allows the overexpression of a target protein as a fusion to a self-cleavabe affinity tag

Bochtler, M.; Odintsov, S.G.; Marcyjaniak, M.; Sabala, I. Similar active sites in lysostaphins and D-Ala-D-Ala metallopeptidases (2004), Protein Sci., 13, 854-861.
Organisms: Staphylococcus aureus
Metals and ions: Zn2+ (the central Zn2+ is tetrahedrally coordinated by two histidines, an aspartate, and a water molecule. The Zn2+ chelating residue occur in the order histidine, aspartate, histidine and contact the metal via the Nepsilon, the Odelta and the Ndelta respectively, H210(Nepsilon), D214(Odelta), H293(Ndelta))

Koehl, J.L.; Muthaiyan, A.; Jayaswal, R.K.; Ehlert, K.; Labischinski, H.; Wilkinson, B.J. Cell wall composition and decreased autolytic activity and lysostaphin susceptibility of glycopeptide-intermediate Staphylococcus aureus (2004), Antimicrob. Agents Chemother., 48, 3749-3757.
Organisms: Staphylococcus simulans bv. staphylolyticus
Substrates and products: purified cell walls of a passage-selected glycopeptide-intermediate Staphylococcus aureus isolate

Kusuma, C.M.; Kokai-Kun, J.F. Comparison of four methods for determining lysostaphin susceptibility of various strains of Staphylococcus aureus (2005), Antimicrob. Agents Chemother., 49, 3256-3263.
Organisms: Staphylococcus simulans
Substrates and products: Peptidoglycan + H2O -> Fragments of peptidoglycan
Application: medicine (therapeutic agent for the treatment of Staphylococcus aureus infections)

Surovtsev, V.I.; Fedorov, T.V.; Borozdina, M.A. Michaelis-Menten kinetics for determining enzymatic activity of lysostaphin (2004), Biochemistry, 69, 754-756.
Organisms: Staphylococcus simulans
Protein: biovariant Staphylococcus simulans staphylolyticus
Substrates and products: Peptidoglycan + H2O -> Fragments of peptidoglycan
Specific activity: depending on the purification step the specific activity varied between 300 U/mg and 1500 U/mg
Purification: method not mentioned
Names used: Glycylglycine endopeptidase; lysostaphin (EC 3.4.99.17)

Park, P.W.; Mecham, R.P. Lysostaphin (2004), Handbook of Proteolytic Enzymes (Barrett, J. ; Rawlings, N. D. ; Woessner, J. F. , eds. ) Academic Press, 1, 1004-1005.
Organisms: Staphylococcus simulans
Protein: biovar Staphylococcus simulans staphylolyticus
Substrates and products: Peptidoglycan + H2O -> Fragments of peptidoglycan; soluble elastin + H2O -> ?
Inhibitors (-): 1,10-phenanthroline; EDTA; binding of elastin to lysostaphin is not affected by exogenously added zinc, suggesting that zinc interferes directly with the catalytic activity of the enzyme; Zn2+
Molecular weight: 27000 Da (mature enzyme); 42000 Da (preproenzyme)
pI: 9.7 (mature enzyme)
Purification: ammonium sulfate precipitation and ion exchange chromatography
Application: medicine (staphylococcal disease pathogenesis)

Gruendling, A.; Schneewind, O. Cross-linked peptidoglycan mediates lysostaphin binding to the cell wall envelope of Staphylococcus aureus (2006), J. Bacteriol., 188, 2463-2472.
Organisms: Staphylococcus simulans
Substrates and products: Peptidoglycan + H2O -> Fragments of peptidoglycan
Application: medicine (treatment of staphylococcal infections)

Szweda, P.; Kotlowski, R.; Kur, J. New effective sources of the Staphylococcus simulans lysostaphin (2005), J. Biotechnol., 117, 203-213.
Organisms: Staphylococcus simulans
Protein: lss (P10547)
Substrates and products: Peptidoglycan + H2O -> Fragments of peptidoglycan
Inhibitors (-): Co2+ (10 mM, 30% decrease of activity of enzyme produced with pET vector system and 20% decrease of activity of enzyme produced with pBAD vector system); Cu2+ (2 mM, 70-80% decrease of activity); no inhibitory effect of EDTA and 2 mM Co2+; Ni2+ (2 mM, 60% decrease of activity of enzyme produced with pET vector system and 20% decrease of activity of enzyme produced with pBAD vector system); Zn2+ (2 mM, 70-80% decrease of activity)
Specific activity: 970 U/mg
pH optimum: 7.5 (enzymeproduced with pBAD vector system); 8 (enzyme obtained from pET vector system)
Temperature optimum: 45 °C
Cloning: expressed in Escherichia coli
Purification: cobalt Sepharose column chromatography

Klein, M.; Kroenke, M.; Krut, O. Expression of lysostaphin in HeLa cells protects from host cell killing by intracellular Staphylococcus aureus (2006), Med. Microbiol. Immunol., 195, 159-163.
Organisms: Staphylococcus simulans
Substrates and products: Peptidoglycan + H2O -> Fragments of peptidoglycan
Cloning: expressed in HeLa cells
Application: medicine (application as effective antibiotic drug against infections with Staphylococcus aureus)
Names used: Staphylococcus aureus-specific cell wall endopeptidase lysostaphin

Warfield, R.; Bardelang, P.; Saunders, H.; Chan, W.C.; Penfold, C.; James, R.; Thomas, N.R. Internally quenched peptides for the study of lysostaphin: An antimicrobial protease that kills Staphylococcus aureus (2006), Org. Biomol. Chem., 4, 3626-3638.
Organisms: Staphylococcus simulans
Protein: biovar Staphylococcus simulans staphylolyticus
Substrates and products: L-lysine(N-e-pentaglycine-N-(2-aminobenzoyl))-[N-(2,4-dinitrophenyl)ethylenediamine] -> ?; L-lysine(N-e-pentaglycyl-DABCYL)-EDANS + H2O -> ?; L-lysine(N-epsilon-pentaglycine-N-(2-aminobenzoyl))-[N-(2,4-dinitrophenyl)ethylenediamine] + H2O -> ?; L-lysine(N-epsilon-pentaglycyl-DABCYL)-EDANS + H2O -> ?; N-(2-aminobenzoyl)pentaglycine-[N-(2,4-dinitrophenyl)ethylenediamine] + H2O -> ?
KM: 0.07 mM for L-lysine(N-e-pentaglycine-N-(2-aminobenzoyl))-[N-(2,4-dinitrophenyl)ethylenediamine] (value from Grafit and Hanes plot analyses); 0.07 mM for L-lysine(N-e-pentaglycyl-DABCYL)-EDANS (value from Hanes plot analysis); 0.08 mM for L-lysine(N-e-pentaglycyl-DABCYL)-EDANS (value from Grafit plot analysis); 0.2 mM for N-(2-Aminobenzoyl)pentaglycine-[N-(2,4-dinitrophenyl)ethylenediamine] (value from Grafit plot analysis); 0.3 mM for N-(2-Aminobenzoyl)pentaglycine-[N-(2,4-dinitrophenyl)ethylenediamine] (value from Hanes plot analysis)
Cloning: expressed in Escherichia coli strain BL21(DE3)
Purification: metal-affinity chromatography and cation exchange chromatography

Sharma, R.; Sharma, P.R.; Choudhary, M.L.; Pande, A.; Khatri, G.S. Cytoplasmic expression of mature glycylglycine endopeptidase lysostaphin with an amino terminal hexa-histidine in a soluble and catalytically active form in Escherichia coli (2006), Protein Expr. Purif., 45, 206-215.
Organisms: Staphylococcus simulans
Substrates and products: Peptidoglycan + H2O -> Fragments of peptidoglycan
Specific activity: 11900 units per mg, after 12 fold purification, 1 unit is defined as the amount of enzyme required to decrease the OD(A600) of a suspension of Staphylococcus aureus 237 cells by 0.001 at 37°C in 5 min in a 3 ml reaction volume
Molecular weight: 26900 Da (calculated from the plot of mobility versus log molecular weight of standards); 27000 Da (SDS-PAGE, mature enzyme); 27200 Da (theoretically estimated value); 29000 Da (Sephacryl S-200 gel filtration, His6-fused lysostaphin)
pH optimum: 7.8
pH range: 7-9
Temperature range: 20-70 °C
Thermal stability: 20-30 °C (stable for 24 hours at pH 8.0); 40 °C (stable for 4h with 80% activity); 50 °C (when incubated at temperatures from 25 to 70°C the enzyme is stable up to 50°C, above the activity is rapidly lost)
Cloning: expressed in Escherichia coli strain BL21(DE3)
Purification: immobilized metal affinity chromatography on Ni-NTA resin
Names used: Glycylglycine endopeptidase; r-lysostaphin

Turner, M.S.; Waldherr, F.; Loessner, M.J.; Giffard, P.M. Antimicrobial activity of lysostaphin and a Listeria monocytogenes bacteriophage endolysin produced and secreted by lactic acid bacteria (2006), Syst. Appl. Microbiol., 30, 58-67.
Organisms: Lacticaseibacillus rhamnosus, Lacticaseibacillus rhamnosus GG, Limosilactobacillus fermentum, Limosilactobacillus fermentum BR11, Lactiplantibacillus plantarum, Staphylococcus simulans
Protein: strain ATCC 14917 [Lactiplantibacillus plantarum]; biovar staphylolyticus, strain NRRL B-2628 [Staphylococcus simulans]
Substrates and products: the enzyme is a glycylglycine endopeptidase [Staphylococcus simulans]; Peptidoglycan + H2O -> Fragments of peptidoglycan [Lactiplantibacillus plantarum, Limosilactobacillus fermentum, Lacticaseibacillus rhamnosus, Limosilactobacillus fermentum BR11, Lacticaseibacillus rhamnosus GG]
Post-translational modification: proteolytic modification (the preprolysostaphin is proteolytically processed to the mature enzyme) [Staphylococcus simulans]
pH optimum: 7.5 [Lactiplantibacillus plantarum, Limosilactobacillus fermentum, Lacticaseibacillus rhamnosus]
pH stability: 5.5 (7% of activity is observed at pH 5.5) [Lacticaseibacillus rhamnosus]; 5.5 (7% of activity is observed at pH of 5.5) [Lactiplantibacillus plantarum, Limosilactobacillus fermentum]
Cloning: expressed in Escherichia coli and Lactococcus lactis [Lactiplantibacillus plantarum, Limosilactobacillus fermentum, Lacticaseibacillus rhamnosus]; expression of the functional mature enzyme fused to secretion signals of the Sep protein from Lactobacillus fermentum BR11, to direct the enzyme secretion from recombinant cells, in Lactobacillus fermentum strain BR11, Lactobacillus rhamnosus strain GG, Lactobacillus plantarum ATCC 14917 and Lactococcus lactis strain MG1363, method development and production levels, overview [Staphylococcus simulans]
Names used: Glycylglycine endopeptidase [Lactiplantibacillus plantarum, Limosilactobacillus fermentum, Lacticaseibacillus rhamnosus]

Gruendling, A.; Missiakas, D.M.; Schneewind, O. Staphylococcus aureus mutants with increased lysostaphin resistance (2006), J. Bacteriol., 188, 6286-6297.
Organisms: Staphylococcus simulans, Staphylococcus simulans TNK1
Natural substrates and products: Staphylococcus simulans secretes lysostaphin, a bacteriolytic enzyme that specifically binds to the cell wall envelope of Staphylococcus aureus and cleaves the pentaglycine cross bridges of peptidoglycan, thereby killing staphylococci, screening of a collection of Staphylococcus aureus strain Newman transposon mutants for lysostaphin resistance, transposon insertion in SAV2335 is herein named lyrA, i.e. lysostaphin resistance A, activity against diverse Staphylococcus aureus strains with MIC-values of 0.0005-0.002 mg/ml, overview [Staphylococcus simulans, Staphylococcus simulans TNK1]
Localisation: extracellular (the enzyme is secreted) [Staphylococcus simulans]
pH optimum: 7.5 (in vivo assay at) [Staphylococcus simulans]
Temperature optimum: 37 °C (in vivo assay at) [Staphylococcus simulans]
Cloning: expression of His-tagged lysostaphin comprising residues 1 to 154 in Escherichia coli strain BL21(DE3) [Staphylococcus simulans]
Purification: recombinant His-tagged lysostaphin comprising residues 1 to 154 from Escherichia coli strain BL21(DE3) by nickel affinity chromatography [Staphylococcus simulans]

Yang, G.; Gao, Y.; Feng, J.; Huang, Y.; Li, S.; Liu, Y.; Liu, C.; Fan, M.; Shen, B.; Shao, N. C-terminus of TRAP in Staphylococcus can enhance the activity of lysozyme and lysostaphin (2008), Acta Biochim. Biophys. Sin., 40, 452-458.
Organisms: Staphylococcus simulans
Natural substrates and products: a traP mutant strain is more resistant to lysostaphin than wild-type Staphylococcus aureus, the extracellular C-terminus of TRAP can act as the specific targeting protein of the lysozyme/lysostaphin on the Staphylococcus aureus cell wall and the biological significance of the interaction might be to facilitate lysozyme/lysostaphin-mediated cell lysis, TRAP is necessary for the binding and activity of lysostaphin in vitro, overview
Activators (+): C-terminus of TRAP (i.e. target of RNAIII activating protein, a membrane-associated protein in Staphylococcus sp., can enhance the activity of lysozyme and lysostaphin, interaction analysis, overview)

Oluola, O.; Kong, L.; Fein, M.; Weisman, L.E. Lysostaphin in treatment of neonatal Staphylococcus aureus infection (2007), Antimicrob. Agents Chemother., 51, 2198-2200.
Organisms: Staphylococcus simulans
Natural substrates and products: lysostaphin is active in treatment of neonatal Staphylococcus aureus infection by a clinical methicillin-sensitive Staphylococcus aureus serotype 5 strain, overview
Application: medicine (lysostaphin is useful in treatment of neonatal Staphylococcus aureus infection, overview)

Surovtsev, V.I.; Borzenkov, V.M.; Fedorov, T.V.; Smotrov, O.I. Ionogenic groups in the active site of lysostaphin. Kinetic and thermodynamic data compared with x-ray crystallographic data (2007), Biochemistry (Moscow), 72, 989-993.
Organisms: Staphylococcus simulans
Protein: biovar staphylolyticus, strain GNTs PM No. 1030
Reaction and mechanism: Hydrolysis of the -Gly-/-Gly- bond in the pentaglycine inter-peptide link joining staphylococcal cell wall peptidoglycans (a two-stage reaction controlled by two ionogenic groups of the active site, the active site of lysostaphin contains glutamic acid and lysine)
Substrates and products: pentaglycine bridges in peptidoglycan of Staphylococci as a substrate
KM: kinetics and thermodynamics
pH optimum: the pH value near a negatively charged cell is supposed to be strongly shifted to acidity as compared to the pH of the solution volume. This shifts the enzyme pH dependence curve in solution to alkalinity, overview
pH range: 4.5-10.3
Temperature optimum: 37 °C (assay at)
Names used: lysostaphin-type enzymes belong to so-called LAS, i.e. Lysostaphin, D-Ala-D-Ala carboxypeptidase, Sonic hedgehog enzyme, enzymes

LaPlante, K.L. In vitro activity of lysostaphin, mupirocin, and tea tree oil against clinical methicillin-resistant Staphylococcus aureus (2007), Diagn. Microbiol. Infect. Dis., 57, 413-418.
Organisms: Staphylococcus simulans
Natural substrates and products: the enzyme is active against clinical methiciliin-resistant Staphylococcus aureus with a MIC50 value of 0.125 mg/l, it breaks down the cell wall of Staphylococcus aureus, overview

Graham, S.; Coote, P.J. Potent, synergistic inhibition of Staphylococcus aureus upon exposure to a combination of the endopeptidase lysostaphin and the cationic peptide ranalexin (2007), J. Antimicrob. Chemother., 59, 759-762.
Organisms: Staphylococcus simulans
Natural substrates and products: potent, synergistic inhibition of Staphylococcus aureus strains MSSA476 and MRSA252 upon exposure to a combination of the endopeptidase lysostaphin and the cationic peptide ranalexin, which is most potent, as well as with the antimicrobial peptides magainin 2 and dermaseptin s3(1-16), overview

Kokai-Kun, J.F.; Chanturiya, T.; Mond, J.J. Lysostaphin as a treatment for systemic Staphylococcus aureus infection in a mouse model (2007), J. Antimicrob. Chemother., 60, 1051-1059.
Organisms: Staphylococcus simulans
Natural substrates and products: the endopeptidase rapidly lyses Staphylococcus aureus through proteolysis of the staphylococcal cell wall which allows its use as a therapeutic agent, the enzyme acts synergistically with oxacillin and with vancomycin, in vivo antimicrobial activity in different mouse tissues, overview
Activators (+): the enzyme acts synergistically with oxacillin and with vancomycin in lysis of the cell wall of pathogenic Staphylococcus aureus
KM: kinetics of lysostaphin clearance of Staphylococcus aureus infection, overview
Cloning: expression in Escherichia coli
Purification: recombinant enzyme from Escherichia coli
Application: pharmacology (lysostaphin is useful for treatment for systemic Staphylococcus aureus infection in a mouse model)

Yang, X.Y.; Li, C.R.; Lou, R.H.; Wang, Y.M.; Zhang, W.X.; Chen, H.Z.; Huang, Q.S.; Han, Y.X.; Jiang, J.D.; You, X.F. In vitro activity of recombinant lysostaphin against Staphylococcus aureus isolates from hospitals in Beijing, China (2007), J. Med. Microbiol., 56, 71-76.
Organisms: Staphylococcus simulans
Natural substrates and products: lysostaphin is a glycylglycine endopeptidase cleaving the pentaglycine cross-bridge structure unique to the staphylococcal cell wall and is considered to be a potential drug for Staphylococcus aureus, in vitro activity of recombinant lysostaphin against Staphylococcus aureus isolates from hospitals in Beijing, China, with MIC values of 30-2000 ng/ml, agar dilution assay, overview
Specific activity: in vitro activity of recombinant lysostaphin against Staphylococcus aureus isolates from hospitals in Beijing, China, with MIC values of 30-2000 ng/ml, overview
Names used: Lspn

Tan, Y.P.; Giffard, P.M.; Barry, D.G.; Huston, W.M.; Turner, M.S. Random mutagenesis identifies novel genes involved in the secretion of antimicrobial, cell wall-lytic enzymes by Lactococcus lactis (2008), Appl. Environ. Microbiol., 74, 7490-7496.
Organisms: Lactococcus lactis
Protein: subspecies cremoris MG1363
Cloning: identification of host factors in Lactococcus lactis subspecies cremoris MG1363 that affect the secretion efficiency of the peptidoglycan hydrolase lysostaphin by isolation and characterization of mutants generated by random transposon mutagenesis that had altered lysostaphin activity. Mutants with higher lysostaphin activity contain insertions in 4 different genes
Names used: lysostaphin

Kumar, J.K. Lysostaphin: an antistaphylococcal agent (2008), Appl. Microbiol. Biotechnol., 80, 555-561.
Organisms: Staphylococcus epidermidis, Staphylococcus simulans
Natural substrates and products: Peptidoglycan + H2O -> Fragments of peptidoglycan (activities of three enzymes namely, glycylglycine endopeptidase, endo-beta-N-acetyl glucosamidase and N-acteyl muramyl-L-alanine amidase. Lysostaphin rapidly lyses actively growing and non-dividing cells including staphylococci in biofilms. Glycylglycine endopeptidase lyses staphylococcal cells by hydrolyzing glycylglycine bonds in the polyglycine bridges which form cross links between glycopeptide chains in the cell wall peptidoglycan of Staphylococcus aureus cells. Lytic principle of lysostaphin is a peptidase which liberates N-terminal glycine and alanine from Staphylococcus aureus cell wall. Hexosaminidase is present in lysostaphin preparation is specific for the gluocainyl-muramic acid bond of the bacterial carbohydrate backbone) [Staphylococcus simulans]
Metals and ions: Zn2+ [Staphylococcus epidermidis, Staphylococcus simulans]
Specific activity: activities of three enzymes namely, glycylglycine endopeptidase, endo-beta-N-acetyl glucosamidase and N-acteyl muramyl-L-alanine amidase. Lysostaphin rapidly lyses actively growing and non-dividing cells including staphylococci in biofilms. Glycylglycine endopeptidase lyses staphylococcal cells by hydrolyzing glycylglycine bonds in the polyglycine bridges which form cross links between glycopeptide chains in the cell wall peptidoglycan of Staphylococcus aureus cells. Lytic principle of lysostaphin is a peptidase which liberates N-terminal glycine and alanine from Staphylococcus aureus cell wall. Hexosaminidase is present in lysostaphin preparation is specific for the gluocainyl-muramic acid bond of the bacterial carbohydrate backbone [Staphylococcus simulans]
Post-translational modification: proteolytic modification (lysostaphin is secreted as a proenzyme. Proteolytic cleavage of 13 N-terminal tandem repeats generates mature lysostaphin with 2 functionally separable domains) [Staphylococcus simulans]
Molecular weight: 27000 Da [Staphylococcus simulans]
pH optimum: 4 (half-life of the staphylolytic activity approximately 2 months) [Staphylococcus epidermidis]
Temperature optimum: 5 °C (half-life of the staphylolytic activity approximately 2 months) [Staphylococcus epidermidis]
Temperature range: 37 °C (stable for 72 h, recombinant enzyme) [Staphylococcus simulans]
Cloning: expression in Bacillus sphaericus [Staphylococcus simulans]
Purification: lysostaphin can be purified from Staphylococcus simulans strains [Staphylococcus simulans]
Application: analysis (improvement of lipid extraction of staphylococcal cells) [Staphylococcus simulans]; diagnostics (detection of Staphylococcus aureus) [Staphylococcus simulans]; food industry (antistaphylococcal agent) [Staphylococcus simulans]; medicine (potential therapeutic agent against antibiotic-resistant Staphylococcus aureus infections) [Staphylococcus simulans]; antistaphylococcal agent in clinical laboratories [Staphylococcus simulans]
Names used: lysostaphin [Staphylococcus simulans]; r-lysostaphin (recombinant lysostaphin) [Staphylococcus simulans]